# Fucose and Rhamnose Degradation (SMP0000846, PW000826)

Organism: Escherichia coli
Category: Metabolite Pathway / Metabolic

## Description
In E. coli, L-fucose and L-rhamnose are metabolized through parallel pathways. The pathways converge after their corresponding aldolase reactions yielding the same products: lactaldehye. Proton symporter can facilitate the import of alpha-L-rhamnopyranose, methylpentose and beta-L-rhamnopyranose into cell for further metabolism, which allow E.coli to grow with carbon and energy. For alpha-L-rhamnopyranose, it is isomerized by a l-rhamnose mutarotase resulting in a beta-L-rhamnopyranose which is then isomerized into a keto-L-rhamnulose by a l-rhamnose isomerase. The keto-L-rhamnulose spontaneously changes into a L-rhamnulofuranose which is phosphorylated by a rhamnulokinase resulting in a L-rhamnulose 1-phosphate. This compound reacts with a rhamnulose-1-phosphate aldolase resulting in a dihydroxyacetone phosphate and a lactaldehyde. For beta-L-rhamnopyranose, it is isomerized by a L-fucose mutarotase resulting in a alpha-L-fucopyranose. This compound is then isomerized by an L-fucose isomerase resulting in a L-fuculose which in turn gets phosphorylated into an L-fuculose 1-phosphate through an L-fuculokinase. The compound L-fuculose 1-phosphate reacts with an L-fuculose phosphate aldolase through a dihydroxyacetone phosphate and a lactaldehyde. Two pathways can both be used for degrading L-lactaldehyde, which the aerobic pathway facilitates the conversion from L-lactic acid to pyruvic acid via L-lactate dehydrogenase, and the anaerobic pathway facilitates conversion from lactaldehyde to propane-1,2-diol via lactaldehyde reductase. Under aerobic conditions, L-lactaldehyde is oxidized in two steps to pyruvate, thereby channeling all the carbons from fucose or rhamnose into central metabolic pathways. Under anaerobic conditions, L-lactaldehyde is reduced to L-1,2-propanediol, which is secreted into the environment.

## Reactions and transport
1. Transport: α-L-rhamnopyranose [Periplasmic Space] + Hydrogen Ion [Periplasmic Space] => α-L-rhamnopyranose [Cytosol] + Hydrogen Ion [Cytosol]; transporter: L-rhamnose-proton symporter (rhaT)
2. α-L-rhamnopyranose => β-L-rhamnopyranose; enzyme: L-rhamnose mutarotase (rhaM); EC 5.1.3.32
3. Transport: Hydrogen Ion [Periplasmic Space] + β-L-rhamnopyranose [Periplasmic Space] => Hydrogen Ion [Cytosol] + β-L-rhamnopyranose [Cytosol]; transporter: L-rhamnose-proton symporter (rhaT)
4. β-L-rhamnopyranose => keto-L-rhamnulose; enzyme: L-rhamnose isomerase (rhaA); EC 5.3.1.14
5. keto-L-rhamnulose => L-rhamnulofuranose; spontaneous
6. L-rhamnulofuranose + Adenosine triphosphate => Adenosine diphosphate + L-rhamnulose 1-phosphate + Hydrogen Ion; enzyme: Rhamnulokinase (rhaB); EC 2.7.1.5
7. L-rhamnulose 1-phosphate => Dihydroxyacetone phosphate + (S)-lactaldehyde; enzyme: rhamnulose-1-phosphate aldolase (rhaD); EC 4.1.2.19
8. NADH + (S)-lactaldehyde + Hydrogen Ion => NAD + (S)-Propane-1,2-diol; enzyme: L-1,2-propanediol oxidoreductase (fucO); EC 1.1.1.77
9. Water + (S)-lactaldehyde + NAD => NADH + L-Lactic acid + 2 Hydrogen Ion; enzyme: aldehyde dehydrogenase A, NAD-linked (aldA); EC 1.2.1.22
10. L-Lactic acid + oxidized electron acceptor => Reduced acceptor + Pyruvic acid; enzyme: L-lactate dehydrogenase [cytochrome] (lldD); EC 1.1.-.-
11. β-L-fucopyranose => α-L-fucopyranose; enzyme: L-fucose mutarotase (fucU); EC 5.1.3.29
12. α-L-fucopyranose => L-fuculose; enzyme: L-fucose isomerase (fucI); EC 5.3.1.25
13. L-fuculose + Adenosine triphosphate => Adenosine diphosphate + L-fuculose 1-phosphate + Hydrogen Ion; enzyme: L-fuculokinase (fucK); EC 2.7.1.51
14. L-fuculose 1-phosphate => Dihydroxyacetone phosphate + (S)-lactaldehyde; enzyme: L-fuculose-phosphate aldolase (fucA); EC 4.1.2.17

## Linked pathways
Glycolysis and Pyruvate Dehydrogenase (SMP0000807) via Pyruvic acid; Fructose Metabolism (SMP0000930) via Dihydroxyacetone phosphate

## Proteins
Lactaldehyde dehydrogenase (aldA, P25553); L-fucose mutarotase (fucU, P0AEN8); Lactaldehyde reductase (fucO, P0A9S1); L-fucose isomerase (fucI, P69922); L-fuculose phosphate aldolase (fucA, P0AB87); L-rhamnose-proton symporter (rhaT, P27125); Rhamnulokinase (rhaB, P32171); L-rhamnose isomerase (rhaA, P32170); Rhamnulose-1-phosphate aldolase (rhaD, P32169); L-lactate dehydrogenase [cytochrome] (lldD, P33232); L-rhamnose mutarotase (rhaM, P32156); L-fuculokinase (fucK, P11553)

## Metabolites
(S)-Propane-1,2-diol; (S)-lactaldehyde; Adenosine diphosphate; Adenosine triphosphate; Dihydroxyacetone phosphate; Hydrogen Ion; L-Lactic acid; L-fuculose; L-fuculose 1-phosphate; L-rhamnulofuranose; L-rhamnulose 1-phosphate; NAD; NADH; Pyruvic acid; Reduced acceptor; Water; keto-L-rhamnulose; oxidized electron acceptor; α-L-fucopyranose; α-L-rhamnopyranose; β-L-fucopyranose; β-L-rhamnopyranose

## References
PMID 23382892, PMID 26778148, PMID 1551902, PMID 1339463, PMID 8757746, PMID 8346018, PMID 9278503, PMID 16738553, PMID 8396120, PMID 8230210, PMID 10852886, PMID 2553671, PMID 2664711, PMID 9367760